DHI (cpd03308) in ModelSEED biochemistry

formula C8H7NO2, charge 0, mass 149.0; SMILES Oc1cc2cc[nH]c2cc1O; InChIKey SGNZYJXNUURYCH-UHFFFAOYSA-N

Synonyms: 1H-indole-5,6-diol; 5,6-Dihydroxyindole; 5,6-dihydroxyindole; Dopamine lutine; dopamine lutine

KEGG C05578; MetaCyc DIHYDROXYINDOLE; ChEBI 27404

Formed in:
- H+ + L-Dopachrome => CO2 + DHI (rxn02611)
- Leucodopachrome => CO2 + H+ + DHI (rxn03338, EC 4.1.1.-)
- H+ + D-Dopachrome => CO2 + DHI (rxn05062, EC 4.1.1.84)
Consumed in:
- O2 + 2 DHI => 2 H2O + 2 Indole-5,6-quinone (rxn03337, EC 1.14.18.1)
- O2 + 2 H+ + DHI => 2 H2O + Indole-5,6-quinone (rxn21786)
- CO + DHI => Leucodopachrome (rxn31456)
- DHICA + DHI + Indole-5,6-quinone + 5,6-Indolequinone-2-carboxylic acid <=> CPD-12378 (rxn43110)
- O2 + DHI + Donor-H2 <=> 2 H2O + Indole-5,6-quinone + Acceptor (rxn46100)
- DHI => dopaminechrome (rxn56876)